MNXR191833: aldehyde dehydrogenase (NAD(+))

Reaction: NADH + all-trans-retinoate + 2 H(+) = 9-cis-retinal + NAD(+) + H2O
Mass and charge balanced.
Compounds:
- NADH (MNXM10; chebi:57945), C21H27N7O14P2, charge -2, SMILES NC(=O)C1=CN([C@@H]2O[C@H](COP(=O)([O-])OP(=O)([O-])OC[C@H]3O[C@@H](N4C=NC5=C4N=CN=C5N)[C@H](O)[C@@H]3O)[C@@H](O)[C@H]2O)C=CC1
- all-trans-retinoate (MNXM1364381; chebi:35291), C20H27O2, charge -1, SMILES CC1=C(/C=C/C(C)=C/C=C/C(C)=C/C(=O)[O-])C(C)(C)CCC1
- H(+) (MNXM1; mnx:PROTON), H, charge 1, SMILES [H+]
- 9-cis-retinal (MNXM1364169; chebi:78273), C20H28O, charge 0, SMILES CC1=C(/C=C/C(C)=C\C=C\C(C)=C\C=O)C(C)(C)CCC1
- NAD(+) (MNXM8; chebi:57540), C21H26N7O14P2, charge -1, SMILES NC(=O)C1=CC=C[N+]([C@@H]2O[C@H](COP(=O)([O-])OP(=O)([O-])OC[C@H]3O[C@@H](N4C=NC5=C4N=CN=C5N)[C@H](O)[C@@H]3O)[C@@H](O)[C@H]2O)=C1
- H2O (WATER; mnx:WATER), H2O, charge 0, SMILES [H]O[H]
EC numbers: 1.2.1.3 (aldehyde dehydrogenase (NAD(+))); 1.2.1.36 (retinal dehydrogenase)

The same reaction in each source database:
- SABIO-RK 6784: NAD+ + H2O + 9-cis-Retinal = NADH + H+ + Retinoate
